Organism: Homo sapiens

Receptors in cell-cell communication lists:
DLK1 (Protein delta homolog 1): listed by Cellinker (via LIANA)

Ligand: NCOR1
Protein name: Nuclear receptor corepressor 1